A drug

[Properties]
Formula: C26H27FN10
Exact mass: 498.2404
Mol weight: 498.56

[Efficacy]
Antineoplastic, Receptor tyrosine kinase inhibitor

[Diseases]
Gastrotintestinal stromal tumor (PDGFRA mutaion positive)

[Targets]
KIT* (CD117) [HSA_VAR:3815v1]
PDGFRA* [HSA_VAR:5156v2]

[Pathways of the targets]
MAPK signaling pathway (hsa04010)
Ras signaling pathway (hsa04014)
Pathways in cancer (hsa05200)

[Class]
Antineoplastic
DG01918  Tyrosine kinase inhibitor
DG01917  Receptor tyrosine kinase inhibitor

Name of this drug: Avapritinib (USAN/INN)
KEGG drug D11279
Also called: Ayvakit (TN); Ayvakyt (TN)

[Classification]
Anatomical Therapeutic Chemical (ATC) classification > L ANTINEOPLASTIC AND IMMUNOMODULATING AGENTS > L01 ANTINEOPLASTIC AGENTS > L01E PROTEIN KINASE INHIBITORS > L01EX Other protein kinase inhibitors > L01EX18 Avapritinib
USP drug classification > Antineoplastics > Molecular Target Inhibitors > PDGFR Alpha Inhibitors > Avapritinib
Drug groups > Antineoplastic > DG01918  Tyrosine kinase inhibitor > DG01917  Receptor tyrosine kinase inhibitor
Target-based classification of drugs > Protein kinases > Receptor tyrosine kinases (RTK) > PDGFR family > PDGFRA* [HSA_VAR:5156v2]
Target-based classification of drugs > Protein kinases > Receptor tyrosine kinases (RTK) > PDGFR family > KIT* (CD117) [HSA_VAR:3815v1]
New drug approvals in the USA [br08319.html] > New molecular entities and new therapeutic biological products
New drug approvals in Europe [br08329.html] > European public assessment reports (EPAR) authorised medicine
New drug approvals in the USA, Europe and Japan [br08328.html] > Approval dates by FDA, EMA and PMDA
Pharmacogenomic biomarkers [br08341.html] > Somatic variations in targeted cancer therapies

[Comment]
ATC code: L01EX18
Product: D11279<US>

[Cross-references]
CAS: 1703793-34-3
PubChem: 384585257
PDB-CCD: 9JI[PDBj]
